SgcC2-beta-tyrosine (cpd36476) in ModelSEED biochemistry

formula C23H36N4O10PR2S, charge 1; SMILES *[NH2+][C@@H](COP(=O)([O-])OCC(C)(C)[C@@H](O)C(=O)NCCC(=O)NCCSC(=O)C[C@H]([NH3+])c1ccc(O)cc1)C(*)=O

Synonyms: (S)-beta-tyrosyl-[SgcC2]

MetaCyc SgcC2-beta-tyrosine

Formed in:
- ATP + beta-Tyrosine + ACP <=> PPi + AMP + SgcC2-beta-tyrosine (rxn41728)
Consumed in:
- O2 + H+ + Cl- + FADH2 + SgcC2-beta-tyrosine <=> 2 H2O + FAD + SgcC2-3-chloro-beta-tyrosine (rxn44394)